L-isoleucine biosynthesis in Buchnera aphidicola subsp. Schizaphis graminum (strain Sg)

Class: Amino-acid biosynthesis

Sub-pathway: L-isoleucine from 2-oxobutanoate
Step 1 of 4: Acetolactate synthase small subunit, gene ilvH (BUsg_219), UniProt O85294, EC 2.2.1.6
  2 pyruvate + H(+) = (2S)-2-acetolactate + CO2 [RHEA:25249]
Step 1 of 4: Acetolactate synthase large subunit, gene ilvI (BUsg_220), UniProt O85293, EC 2.2.1.6
  2 pyruvate + H(+) = (2S)-2-acetolactate + CO2 [RHEA:25249]
  Cofactors: Mg(2+), thiamine diphosphate
Step 2 of 4: Ketol-acid reductoisomerase (NADP(+)), gene ilvC (BUsg_575), UniProt O51888, EC 1.1.1.86
  (2R)-2,3-dihydroxy-3-methylbutanoate + NADP(+) = (2S)-2-acetolactate + NADPH + H(+) [RHEA:22068]
  (2R,3R)-2,3-dihydroxy-3-methylpentanoate + NADP(+) = (S)-2-ethyl-2-hydroxy-3-oxobutanoate + NADPH + H(+) [RHEA:13493]
  Cofactors: Mg(2+)
  Function: Involved in the biosynthesis of branched-chain amino acids (BCAA). Catalyzes an alkyl-migration followed by a ketol-acid reduction of (S)-2-acetolactate (S2AL) to yield (R)-2,3-dihydroxy-isovalerate. In the isomerase reaction, S2AL is rearranged via a Mg-dependent methyl migration to produce 3-hydroxy-3-methyl-2-ketobutyrate (HMKB). In the reductase reaction, this 2-ketoacid undergoes a metal-dependent reduction by NADPH to yield (R)-2,3-dihydroxy-isovalerate.
  Evidence for the pathway: by sequence model
Step 3 of 4: Dihydroxy-acid dehydratase, gene ilvD (BUsg_576), UniProt O51887, EC 4.2.1.9
  (2R)-2,3-dihydroxy-3-methylbutanoate => 3-methyl-2-oxobutanoate + H2O [RHEA:24809]
  (2R,3R)-2,3-dihydroxy-3-methylpentanoate => (S)-3-methyl-2-oxopentanoate + H2O [RHEA:27694]
  Cofactors: [2Fe-2S] cluster, Mg(2+)
  Function: Functions in the biosynthesis of branched-chain amino acids. Catalyzes the dehydration of (2R,3R)-2,3-dihydroxy-3-methylpentanoate (2,3-dihydroxy-3-methylvalerate) into 2-oxo-3-methylpentanoate (2-oxo-3-methylvalerate) and of (2R)-2,3-dihydroxy-3-methylbutanoate (2,3-dihydroxyisovalerate) into 2-oxo-3-methylbutanoate (2-oxoisovalerate), the penultimate precursor to L-isoleucine and L-valine, respectively.
  Evidence for the pathway: by sequence model
